Olfr281 (MGI:MGI:3030115)
Organism: Mus musculus
Type: Gene Ontology causal activity model

Annotated activities:
- Or8s8 acts causally upstream of or within G protein-coupled receptor signaling pathway [sequence alignment: PMID 14611657]
- Or8s8 acts causally upstream of or within sensory perception of smell [sequence alignment: PMID 14611657]
- Or8s8 has olfactory receptor activity [sequence alignment: PMID 14611657]
Other statements:
- Or8s8 (located in membrane) [sequence alignment: PMID 14611657]